Candidate Homo sapiens genes, from OCR of the figure and alias matching: SET, BHMT, SARDH, AHCY

Caption: Schematic diagram of phosphorylation-modulated key metabolic pathways in SAR11 strain HTCC1062. Variation of a phosphorylation site on a specific residue of a protein across growth conditions is indicated using heatmap squares with a green-to-yellow color gradient. Representing upregulation (green) and downregulation (yellow) relative to the DSta group
Paper: Phosphoproteomics reveals essential regulatory roles of phosphorylation in marine oligotrophic bacteria. Yu Zhang, et al. Mar Life Sci Technol. 2026 May;8(2). PMC13198564, F8
Pathway figure: Phosphorylation-modulated key metabolic pathways in SAR11 strain HTCC1062
